Kras (MGI:MGI:96680)
GO-CAM causal activity model. Organism: Mus musculus.

Annotated activities:
- Kras has GTPase activity [author statement supported by traceable reference: PMID 10498879]
- Kras has GTPase activity; occurs in astrocyte; occurs in neocortex [genetic interaction: PMID 15665300]
- Kras acts causally upstream of or within positive regulation of cell population proliferation [genetic interaction: PMID 15665300]
- Kras acts causally upstream of or within negative regulation of neuron apoptotic process (occurs in vagus ganglion) [genetic interaction: PMID 10845775]
- Kras acts causally upstream of or within homeostasis of number of cells within a tissue [genetic interaction: PMID 24675817]
- Kras acts causally upstream of or within Ras protein signal transduction [author statement supported by traceable reference: PMID 10498879]
- Kras acts causally upstream of or within negative regulation of cell differentiation (occurs in epithelial cell of lung) [direct assay: PMID 24058167]
- Kras acts causally upstream of or within regulation of synaptic transmission, GABAergic [genetic interaction: PMID 11793011]
- Kras acts causally upstream of or within positive regulation of Rac protein signal transduction [genetic interaction: PMID 15665300]
- Kras acts causally upstream of or within actin cytoskeleton organization (occurs in astrocyte; occurs in neocortex) [genetic interaction: PMID 15665300]
- Kras acts causally upstream of or within negative regulation of neuron apoptotic process (occurs in dorsal root ganglion) [genetic interaction: PMID 10845775]
- Kras acts causally upstream of or within positive regulation of gene expression [mutant phenotype: PMID 22577135]
- Kras acts causally upstream of or within striated muscle cell differentiation (occurs in axial muscle; results in acquisition of features of cell of skeletal muscle) [genetic interaction: PMID 15542848]
- Kras acts causally upstream of or within visual learning [genetic interaction: PMID 11793011]
- Kras acts causally upstream of or within negative regulation of neuron apoptotic process (occurs in trigeminal ganglion) [genetic interaction: PMID 10845775]
- Kras acts causally upstream of or within regulation of long-term neuronal synaptic plasticity (occurs in hippocampus CA1) [genetic interaction: PMID 11793011]
- Kras acts causally upstream of or within forebrain astrocyte development [mutant phenotype: PMID 22577135]
- Kras acts causally upstream of or within Ras protein signal transduction (occurs in astrocyte; occurs in neocortex) [genetic interaction: PMID 15665300]
- Kras acts causally upstream of or within epithelial tube branching involved in lung morphogenesis [direct assay: PMID 24058167]
- Kras has protein-containing complex binding [sequence orthology: PMID 23209302]
Other statements:
- Kras (located in membrane (part of fibroblast)) [genetic interaction: PMID 14966563]
- Kras (located in membrane) [direct assay: PMID 10085069]